L-alanine biosynthesis III

Organism: Arabidopsis thaliana
Source: AraCyc PMN 17

Reaction steps:
1. L-cysteine + an unsulfurated [sulfur carrier] => L-alanine + a sulfurated [sulfur carrier] (EC 2.8.1.7; RXN-12588)
   enzyme: Cysteine desulfurase, mitochondrial, encoded by NFS1 (AT5G65720); evidence: PMID 11158531, 16437155, 17372218. Note: The presence of a mitochondrial form of cysteine desulfurase (AtNFS1) has been demonstrated in Arabidopsis thaliana. This result has been discussed as a proof for the existence of a conserved Fe/S-cluster biosynthesis in mitochondria which is probably linked to intracellular iron homeostasis [PMID 11158531]. Proteins involved in the sulfur (SUF) protein-mediated Fe-S cluster biogenesis such as AtSufE have been shown to induce both the mitochondrial (this gene) and the plastidic form of cysteine desulfursase [PMID 16437155]. Silencing of the plastidic cysteine desulfurase did not influence the mitochondrial form indicating that mitochondria and chloroplast have separate, crucial cysteine desulfurases and Fe-S cluster assembly mechanisms [PMID 17372218].
   enzyme: cysteine desulfurase, encoded by AT1G51310

Genes (3): NFS1, AT1G51310, CPNIFS

Identifier: PWY0-1021
Pathway class: L-alanine Biosynthesis
Linked pathways: L-alanine -> biotin biosynthesis from 8-amino-7-oxononanoate I -> L-alanine degradation III; L-cysteine -> L-cysteine biosynthesis I
References: PMID 15951221, 11578927, 12033984, 12427997, 11158531, 16437155, 17372218

Summary:
Supporting evidence for this pathway in Arabidopsis thaliana col: This pathway is on the list of Common Viridiplantae Pathways (CVP) generated for the COMET project, which includes pathways that are thought to be present in all or most Viridiplantae species including algae. All UPP pathways are automatically imported into databases regardless of Pathologic predictions. Summary from MetaCyc: Alanine is an essential component of protein (as L-alanine) and peptidoglycan (as a roughly 3:1 mix of D-alanine and L-alanine). Only about a tenth of total alanine synthesized is incorporated into peptidoglycan. At least three pathways (L-alanine biosynthesis I, L-alanine biosynthesis II, and L-alanine biosynthesis III) are known for production of L-alanine. This pathway is carried out in a single step by EC 2.8.1.7, in a reaction that is critical for generation of iron-sulfur clusters, thiouridine groups in tRNAs, and a number of other sulfur-and selenium-containing proteins. Although this pathway does generate alanine, a major role in generating the cellular supply of alanine has not been demonstrated.
